conserved hypothetical protein (PA4149); also called acoX

Organism: Pseudomonas aeruginosa PAO1
Location: Unknown
General function: NADP biosynthetic process, metabolic process
Specific function: NAD+ kinase activity

Gene Ontology
Function: NAD+ kinase activity
Process: NADP biosynthetic process; metabolic process